L-sorbose (Homo sapiens): relations recorded in Recon X
Pathway Commons derived these pairs by rule from the database's reactions. Any PMIDs belong to those reactions, and may not test the pair.

L-sorbose is produced from L-iditol [PMID 6870831].
L-sorbose is used to produce L-iditol [PMID 6870831].